Organism: Macaca fuscata fuscata (Japanese macaque)

Member: Aldo-keto reductase family 1 member C1, gene AKR1C1, UniProt Q95JH6, EC 1.1.1.-, 1.1.1.112, 1.1.1.209, 1.1.1.210, 1.1.1.357, 1.1.1.51, 1.1.1.53, 1.1.1.62, 1.3.1.20, 1.1.1.149, 1.1.1.270
  a 3-oxosteroid + NADPH + H(+) => a 3alpha-hydroxysteroid + NADP(+) [RHEA:34783]
  a 3-oxosteroid + NADPH + H(+) => a 3beta-hydroxysteroid + NADP(+) [RHEA:34787]
  a 17-oxo steroid + NADPH + H(+) => a 17beta-hydroxy steroid + NADP(+) [RHEA:69284]
  progesterone + NADPH + H(+) => (20S)-hydroxypregn-4-en-3-one + NADP(+) [RHEA:42112]
  17alpha-hydroxyprogesterone + NADPH + H(+) => (17R,20S)-17,20-dihydroxypregn-4-en-3-one + NADP(+) [RHEA:15857]
  3beta-hydroxy-5beta-pregnane-20-one + NADPH + H(+) => 3beta,20alpha-dihydroxy-5beta-pregnane + NADP(+) [RHEA:65496]
  5alpha-pregnane-3,20-dione + NADPH + H(+) => 3alpha-hydroxy-5alpha-pregnan-20-one + NADP(+) [RHEA:84155]
  3alpha-hydroxy-5alpha-pregnan-20-one + NADPH + H(+) => 3alpha,20alpha-dihydroxy-5alpha-pregnane + NADP(+) [RHEA:84159]
  5alpha-pregnane-3,20-dione + NADPH + H(+) => 20alpha-hydroxy-5alpha-pregnane-3-one + NADP(+) [RHEA:84163]
  20alpha-hydroxy-5alpha-pregnane-3-one + NADPH + H(+) => 3alpha,20alpha-dihydroxy-5alpha-pregnane + NADP(+) [RHEA:84187]
  5beta-pregnan-3,20-dione + NADPH + H(+) => 3alpha-hydroxy-5beta-pregnan-20-one + NADP(+) [RHEA:69016]
  3alpha-hydroxy-5beta-pregnan-20-one + NADPH + H(+) => 3alpha,20alpha-dihydroxy-5beta-pregnane + NADP(+) [RHEA:84175]
  5beta-pregnan-3,20-dione + NADPH + H(+) => 20alpha-hydroxy-5beta-pregnan-3-one + NADP(+) [RHEA:42168]
  20alpha-hydroxy-5beta-pregnan-3-one + NADPH + H(+) => 3alpha,20alpha-dihydroxy-5beta-pregnane + NADP(+) [RHEA:84183]
  5beta-pregnan-3,20-dione + NADPH + H(+) => 3beta-hydroxy-5beta-pregnane-20-one + NADP(+) [RHEA:22944]
  5alpha-dihydrodeoxycorticosterone + NADPH + H(+) => 3alpha,21-dihydroxy-5alpha-pregnane-20-one + NADP(+) [RHEA:84143]
  17beta-hydroxy-5alpha-androstan-3-one + NADPH + H(+) => 5alpha-androstane-3alpha,17beta-diol + NADP(+) [RHEA:42116]
  17beta-hydroxy-5alpha-androstan-3-one + NADPH + H(+) => 5alpha-androstane-3beta,17beta-diol + NADP(+) [RHEA:16297]
  5alpha-androstan-3,17-dione + NADPH + H(+) => 17beta-hydroxy-5alpha-androstan-3-one + NADP(+) [RHEA:42120]
  androst-4-ene-3,17-dione + NADPH + H(+) => testosterone + NADP(+) [RHEA:14981]
  androsterone + NADPH + H(+) => 5alpha-androstane-3alpha,17beta-diol + NADP(+) [RHEA:42156]
  estrone + NADPH + H(+) => 17beta-estradiol + NADP(+) [RHEA:24616]
  5alpha-androstan-3,17-dione + NADPH + H(+) => androsterone + NADP(+) [RHEA:20377]
  5alpha-dihydrotestosterone sulfate + NADPH + H(+) => (3beta,5alpha,17beta)-3-hydroxyandrostan-17-yl sulfate + NADP(+) [RHEA:53120]
  5alpha-dihydrotestosterone 17-O-(beta-D-glucuronate) + NADPH + H(+) => 3beta-hydroxy-5alpha-androstane 17-O-(beta-D-glucuronate) + NADP(+) [RHEA:85523]
  (S)-indan-1-ol + NADP(+) = indan-1-one + NADPH + H(+) [RHEA:16321]
  (17R,20S)-17,20-dihydroxypregn-4-en-3-one + NAD(+) = 17alpha-hydroxyprogesterone + NADH + H(+) [RHEA:15853]
  5alpha-androstane-3alpha,17beta-diol + NAD(+) = androsterone + NADH + H(+) [RHEA:42124]
  5alpha-androstane-3alpha,17beta-diol + NAD(+) = 17beta-hydroxy-5alpha-androstan-3-one + NADH + H(+) [RHEA:42004]
  17beta-estradiol + NAD(+) = estrone + NADH + H(+) [RHEA:24612]
  (1R,2R)-1,2-dihydrobenzene-1,2-diol + NADP(+) = catechol + NADPH + H(+) [RHEA:16729]
  (20S)-hydroxypregn-4-en-3-one + NAD(+) = progesterone + NADH + H(+) [RHEA:42108]
  (S)-indan-1-ol + NAD(+) = indan-1-one + NADH + H(+) [RHEA:16317]
  Location: Cytoplasm, cytosol
  Evidence for the pathway: by similarity
Member: Aldo-keto reductase family 1 member C4, gene AKR1C4, UniProt Q95JH4, EC 1.1.1.-, 1.1.1.209, 1.1.1.210, 1.1.1.51, 1.1.1.53, 1.1.1.62, 1.1.1.357, 1.1.1.225
  a 3-oxosteroid + NADPH + H(+) => a 3alpha-hydroxysteroid + NADP(+) [RHEA:34783]
  5alpha-pregnane-3,20-dione + NADPH + H(+) => 3alpha-hydroxy-5alpha-pregnan-20-one + NADP(+) [RHEA:84155]
  3alpha-hydroxy-5alpha-pregnan-20-one + NADPH + H(+) => 3alpha,20alpha-dihydroxy-5alpha-pregnane + NADP(+) [RHEA:84159] PMID:15618685
  5alpha-pregnane-3,20-dione + NADPH + H(+) => 20alpha-hydroxy-5alpha-pregnane-3-one + NADP(+) [RHEA:84163]
  20alpha-hydroxy-5alpha-pregnane-3-one + NADPH + H(+) => 3alpha,20alpha-dihydroxy-5alpha-pregnane + NADP(+) [RHEA:84187] PMID:15618685
  5beta-pregnan-3,20-dione + NADPH + H(+) => 3alpha-hydroxy-5beta-pregnan-20-one + NADP(+) [RHEA:69016] PMID:15618685
  3alpha-hydroxy-5beta-pregnan-20-one + NADPH + H(+) => 3alpha,20alpha-dihydroxy-5beta-pregnane + NADP(+) [RHEA:84175]
  5beta-pregnan-3,20-dione + NADPH + H(+) => 20alpha-hydroxy-5beta-pregnan-3-one + NADP(+) [RHEA:42168] PMID:15618685
  20alpha-hydroxy-5beta-pregnan-3-one + NADPH + H(+) => 3alpha,20alpha-dihydroxy-5beta-pregnane + NADP(+) [RHEA:84183]
  5alpha-dihydrodeoxycorticosterone + NADPH + H(+) => 3alpha,21-dihydroxy-5alpha-pregnane-20-one + NADP(+) [RHEA:84143]
  17beta-hydroxy-5alpha-androstan-3-one + NADPH + H(+) => 5alpha-androstane-3alpha,17beta-diol + NADP(+) [RHEA:42116]
  17beta-hydroxy-5alpha-androstan-3-one + NADPH + H(+) => 5alpha-androstane-3beta,17beta-diol + NADP(+) [RHEA:16297]
  5alpha-dihydrotestosterone sulfate + NADPH + H(+) => (3alpha,5alpha,17beta)-3-hydroxy-androstan-17-yl sulfate + NADP(+) [RHEA:53136]
  5alpha-dihydrotestosterone sulfate + NADPH + H(+) => (3beta,5alpha,17beta)-3-hydroxyandrostan-17-yl sulfate + NADP(+) [RHEA:53120]
  5alpha-dihydrotestosterone 17-O-(beta-D-glucuronate) + NADPH + H(+) => 3alpha-hydroxy-5alpha-androstane 17-O-(beta-D-glucuronate) + NADP(+) [RHEA:53112]
  5alpha-androstan-3,17-dione + NADPH + H(+) => androsterone + NADP(+) [RHEA:20377] PMID:15618685
  androst-4-ene-3,17-dione + NADPH + H(+) => testosterone + NADP(+) [RHEA:14981]
  5alpha-androstan-3,11,17-trione + NADPH + H(+) => 3alpha-hydroxy-5alpha-androstan-11,17-dione + NADP(+) [RHEA:85551]
  5alpha-androstan-3,11,17-trione + NADPH + H(+) => 3beta-hydroxy-5alpha-androstan-11,17-dione + NADP(+) [RHEA:85555]
  17beta-hydroxy-5alpha-androstan-3,11-dione + NADPH + H(+) => 3alpha,17beta-dihydroxy-5alpha-androstan-11-one + NADP(+) [RHEA:85559]
  17beta-hydroxy-5alpha-androstan-3,11-dione + NADPH + H(+) => 3beta,17beta-dihydroxy-5alpha-androstan-11-one + NADP(+) [RHEA:85563]
  estrone + NADPH + H(+) => 17beta-estradiol + NADP(+) [RHEA:24616]
  progesterone + NADPH + H(+) => (20S)-hydroxypregn-4-en-3-one + NADP(+) [RHEA:42112] PMID:15618685
  5alpha-androstane-3alpha,17beta-diol + NAD(+) = androsterone + NADH + H(+) [RHEA:42124]
  chlordecone alcohol + NADP(+) = chlordecone + NADPH + H(+) [RHEA:14401]
  testosterone + NAD(+) = androst-4-ene-3,17-dione + NADH + H(+) [RHEA:14929]
  5alpha-androstane-3alpha,17beta-diol + NAD(+) = 17beta-hydroxy-5alpha-androstan-3-one + NADH + H(+) [RHEA:42004]
  17beta-estradiol + NAD(+) = estrone + NADH + H(+) [RHEA:24612]
  (20S)-hydroxypregn-4-en-3-one + NAD(+) = progesterone + NADH + H(+) [RHEA:42108]
  Regulation: Potently inhibited by benzbromarone, 3',3'',5',5''-tetrabromophenolphthalein (TBPP) and o-cresolphthalein.
  Location: Cytoplasm, cytosol
  Function: Cytosolic aldo-keto reductase that catalyzes NADPH-dependent reduction of ketosteroids to hydroxysteroids. Displays broad substrate specificity with distinct positional and stereochemistry, primarily generating 3alpha/beta-, 17beta- and 20alpha-hydroxysteroids (By similarity) (PubMed:15618685). Required for male sex determination as a component of the 'backdoor' androgen biosynthesis pathway that generates 5alpha-dihydrotestosterone (5alpha-DHT) via pregnanes. Acts together with AKR1C2 to convert 5alpha-dihydroprogesterone (5alpha-DHP) to 3alpha-hydroxy-5alpha-pregnan-20-one (3alpha,5alpha-THP/allopregnanolone), leading to 5alpha-DHT secretion necessary for embryonic gonad differentiation into testis (By similarity). May regulate the concentrations of circulating neurosteroids. Reduces 5alpha-dihydroprogesterone (5-alpha-DHP) and 5alpha-dihydrodeoxycorticosterone (5-alpha-DHDOC) precursors to 3alpha-hydroxy-5alpha-pregnan-20-one (3alpha,5alpha-THP/allopregnanolone) and 3alpha,21-dihydroxy-5alpha-pregnane-20-one (3alpha,5alpha-THDOC) neuroactive steroids known to alter neural excitability via allosteric activation of gamma-aminobutyric acid type A receptors (GABAAR) (By similarity). Regulates ligand availability for steroid hormone receptors. Catalyzes the inactivation of 5alpha-DHT and progesterone converting them into 3alpha/beta-androstanediols and (20S)-hydroxypregn-4-en-3-one, respectively. Catalyzes the reduction of estrone into 17beta-estradiol but with low efficiency (By similarity). May contribute to the metabolism of adrenal-derived androgens via reduction of 11-keto-5alpha-androstane-3,17-dione (11K-Adione) into 11-ketoandrosterone (11KAST) and of 11-ketodihydrotestosterone (11KDHT) into 11-keto-5alpha-androstane-3alpha/beta,17beta-diol (11K-A3diol) (By similarity). In androgen catabolism, may predominantly act as a phase I enzyme by introducing a hydroxyl group prior to conjugation. It can nevertheless participate in the alternative phase II pathway by directly reducing sulfate- or glucuronide-conjugated androgens (By similarity). Catalyzes the biotransformation of the pesticide chlordecone (kepone) to its corresponding alcohol, leading to increased biliary excretion of the pesticide and concomitant reduction of its neurotoxicity since bile is the major excretory route (By similarity). In vitro can efficiently catalyze bidirectional conversion between ketosteroids and hydroxysteroids using NADPH/NADP(+) or NADH/NAD(+) as cofactors. In vivo however, the reductase activity prevails since the major reducing cofactor NADPH inhibits NAD(+)-dependent oxidase activity (By similarity) (PubMed:15618685).
  Evidence for the pathway: by similarity

Pathway: Steroid metabolism in Macaca fuscata fuscata (Japanese macaque).
